SLC6A12 (Homo sapiens): relations recorded in HumanCyc
These relations were computed from reaction records, so a cited paper may support only one of the underlying steps.

SLC6A12 catalyses a step that follows the step catalysed by ATP1A1 [PMID 2430951, 2477373, 2559024, 2838329, 7589472, 7945388 and 15 more]; ATP1A2 [PMID 2430951, 2477373, 2559024, 2838329, 7589472, 7945388 and 15 more]; ATP1A3 [PMID 2430951, 2477373, 2559024, 2838329, 7589472, 7945388 and 15 more]; ATP1A4 [PMID 2430951, 2477373, 2559024, 2838329, 7589472, 7945388 and 15 more]; ATP1B1 [PMID 2430951, 2477373, 2559024, 2838329, 7589472, 7945388 and 15 more]; ATP1B2 [PMID 2430951, 2477373, 2559024, 2838329, 7589472, 7945388 and 15 more]; ATP1B3 [PMID 2430951, 2477373, 2559024, 2838329, 7589472, 7945388 and 15 more]; FXYD2 [PMID 2430951, 2477373, 2559024, 2838329, 7589472, 7945388 and 11 more]; NKAIN1; NKAIN2; NKAIN3; NKAIN4; SLC24A2 [PMID 9478004, 10484410, 10662833, 11294880, 12379639, 12719981 and 1 more]; SLC24A3 [PMID 9478004, 10484410, 10662833, 11294880, 12379639, 12719981 and 1 more]; SLC24A4; SLC24A5; SLC4A10 [PMID 7589472, 10358010, 10362779, 12719981, 14722772, 18319254]; SLC4A8 [PMID 7589472, 10358010, 10362779, 11133997, 12719981, 14722772 and 1 more]; SLC8A1; SLC8A2 [PMID 2484986, 12406570, 12719981].
SLC6A12 catalyses a step that precedes the step catalysed by ABAT [PMID 7851425]; ATP1A1 [PMID 2430951, 2477373, 2559024, 2838329, 7589472, 7945388 and 15 more]; ATP1A2 [PMID 2430951, 2477373, 2559024, 2838329, 7589472, 7945388 and 15 more]; ATP1A3 [PMID 2430951, 2477373, 2559024, 2838329, 7589472, 7945388 and 15 more]; ATP1A4 [PMID 2430951, 2477373, 2559024, 2838329, 7589472, 7945388 and 15 more]; ATP1B1 [PMID 2430951, 2477373, 2559024, 2838329, 7589472, 7945388 and 15 more]; ATP1B2 [PMID 2430951, 2477373, 2559024, 2838329, 7589472, 7945388 and 15 more]; ATP1B3 [PMID 2430951, 2477373, 2559024, 2838329, 7589472, 7945388 and 15 more]; BHMT [PMID 8798461, 9281325, 12719981]; CARNS1 [PMID 20097752]; CLCN6; FXYD2 [PMID 2430951, 2477373, 2559024, 2838329, 7589472, 7945388 and 11 more]; NKAIN1; NKAIN2; NKAIN3; NKAIN4; SLC24A2 [PMID 9478004, 10484410, 10662833, 11294880, 12379639, 12719981 and 1 more]; SLC24A3 [PMID 9478004, 10484410, 10662833, 11294880, 12379639, 12719981 and 1 more]; SLC24A4; SLC24A5 [PMID 7589472, 7945388, 10358010, 12889669, 18166528, 23010199 and 1 more]; SLC32A1 [PMID 12719981, 12750892, 15383652]; SLC4A10 [PMID 7589472, 10358010, 10362779, 12719981, 14722772, 18319254]; SLC4A8 [PMID 7589472, 10358010, 10362779, 11133997, 12719981, 14722772 and 1 more]; SLC8A1; SLC8A2 [PMID 2484986, 12406570, 12719981].
SLC6A12 controls transport of the chemical chloride [PMID 7589472, 10358010]; gamma-aminobutyric acid zwitterion [PMID 7589472, 10358010]; glycine betaine [PMID 7589472, 10358010, 12719981]; sodium(1+) [PMID 7589472, 7945388, 10358010, 12889669].